Gonadotropin-releasing hormone receptor (gene GNRHR, UniProt P30968, HMDBP02806, locus 4q21.2); also called GnRH receptor, GnRH-R

Organism: Homo sapiens
Location: Cell membrane; Multi-pass membrane protein
General function: Involved in G-protein coupled receptor protein signaling pathway
Specific function: Receptor for gonadotropin releasing hormone (GnRH) that mediates the action of GnRH to stimulate the secretion of the gonadotropic hormones luteinizing hormone (LH) and follicle- stimulating hormone (FSH). This receptor mediates its action by association with G-proteins that activate a phosphatidylinositol- calcium second messenger system. Isoform 2 may act as an inhibitor of GnRH-R signaling
Domains: 7tm_1 (PF00001)

Associated metabolites
Calcium; Danazol; Goserelin (PMID 20053189); Cetrorelix (PMID 11854630, 12606421, 14561652, 14605254, 16809153, 11752352); Gonadorelin (PMID 15967801, 16962597, 16973761, 17002488, 17068198, 11752352); Nafarelin (PMID 2137975, 14687742, 14644830, 17097577, 9622415, 7996307, 1830521, 2140979, 2151003, 11752352); Degarelix (PMID 20110043, 20053189, 19450172, 15705170)

Gene Ontology
Component: intrinsic to membrane; integral to membrane; cell part; membrane part
Function: g-protein coupled receptor activity; protein-hormone receptor activity; gonadotropin-releasing hormone receptor activity; signal transducer activity; receptor activity; transmembrane receptor activity; molecular transducer activity
Process: signaling; signaling pathway; cell surface receptor linked signaling pathway; g-protein coupled receptor protein signaling pathway

References
PMID 15489334, PMID 1333190, PMID 8386108, PMID 7534732, PMID 9272108, PMID 9259321, PMID 10366411, PMID 9371856, PMID 9425890, PMID 10022417, PMID 10084584, PMID 10523035, PMID 11397842, PMID 11318785, PMID 11397871, PMID 11994356, PMID 12679486